# 1,8-Dimethylnaphthalene
KEGG compound C14703

## Properties
Formula: C12H12
Exact mass: 156.0939
Mol weight: 156.22

## Cross-references
CAS: 569-41-5
PubChem: 17395702
ChEBI: 48610
NIKKAJI: J116.788J
